# homeobox protein HoxA/B/D3
KEGG ortholog K09303
Symbol: HOX_3

[Functional classification]
  KEGG Orthology (KO) > Brite Hierarchies > Protein families: genetic information processing > Transcription factors
  Transcription factors > Eukaryotic type > Helix-turn-helix > Homeo domain ANTP: HOXL

[Genes in model organisms]
  Homo sapiens (human): HOXA3, HOXB3, HOXD3
  Mus musculus (house mouse): Hoxa3, Hoxb3, Hoxd3
  Drosophila melanogaster (fruit fly): zen, zen2
  Rattus norvegicus (rat): Hoxa3, Hoxd3, Hoxb3
  Danio rerio (zebrafish): hoxb3a, hoxd3a, hoxc3a, hoxa3a

[References]
  Tan DP et al. Sequence and expression of the murine Hoxd-3 homeobox gene. Proc Natl Acad Sci U S A 93:8247-52 (1996) PMID:8710855
  Brown WM and Taylor GR. The 5'-sequence of the murine Hox-b3 (Hox-2.7) gene and its intron contain multiple transcription-regulatory elements. Int J Biochem 26:1403-9 (1994) PMID:7890121
  Bedford M et al. Analysis of the Hoxd-3 gene: structure and localization of its sense and natural antisense transcripts. DNA Cell Biol 14:295-304 (1995) PMID:7710686
  Rushlow C et al. Molecular characterization of the zerknullt region of the Antennapedia gene complex in Drosophila. Genes Dev 1:1268-79 (1987) PMID:2892759
